PP-Dol(-a1)GlcNAc(4-b1)GlcNAc(4-b1)Man[(6-a1)Man[(6-a1)Man](3-a1)Man(2-a1)Man](3-a1)Man(2-a1)Man(2-a1)Man (cpd30295) in ModelSEED biochemistry

Formed in:
- Dolichyl phosphate D-mannose + PP-Dol(-a1)GlcNAc(4-b1)GlcNAc(4-b1)Man[(6-a1)Man(3-a1)Man(2-a1)Man](3-a1)Man(2-a1)Man(2-a1)Man <=> H+ + Dolichyl phosphate + PP-Dol(-a1)GlcNAc(4-b1)GlcNAc(4-b1)Man[(6-a1)Man[(6-a1)Man](3-a1)Man(2-a1)Man](3-a1)Man(2-a1)Man(2-a1)Man (rxn35292)
Consumed in:
- Dolichyl phosphate D-mannose + PP-Dol(-a1)GlcNAc(4-b1)GlcNAc(4-b1)Man[(6-a1)Man[(6-a1)Man](3-a1)Man(2-a1)Man](3-a1)Man(2-a1)Man(2-a1)Man <=> H+ + Dolichyl phosphate + PP-Dol(-a1)GlcNAc(4-b1)GlcNAc(4-b1)Man[(6-a1)Man[(6-a1)Man(2-a1)Man](3-a1)Man(2-a1)Man](3-a1)Man(2-a1)Man(2-a1)Man (rxn35296)